A glycan

## Properties
  Composition: (GlcNAc)1 (Gro)1 (ManNAc)1 (P)1 (PP-Und)1

## Pathways
  Teichoic acid biosynthesis (map00552)

The glycan described above: 4-O-[(2R)-1-Glycerophospho]-N-acetyl-beta-D-mannosaminyl-(1->4)-N-acetyl-alpha-D-glucosaminyl-diphospho-ditrans,octacis-undecaprenol
KEGG glycan G13165
Also called: Und-PP-GlcNAc-ManNAc-GroP; (GlcNAc)1 (Gro)1 (ManNAc)1 (P)1 (PP-Und)1

## Comment
  Same as: C21464

## References
  Bhavsar AP et al. The TagB protein in Bacillus subtilis 168 is an intracellular peripheral membrane protein that can incorporate glycerol phosphate onto a membrane-bound acceptor in vitro. J Biol Chem 280:36691-700 (2005) PMID:16150696
  Ginsberg C et al. In vitro reconstitution of two essential steps in wall teichoic acid biosynthesis. ACS Chem Biol 1:25-8 (2006) PMID:17163636
  Wu X et al. Wall teichoic acids: physiology and applications. FEMS Microbiol Rev 45:fuaa064 (2021) PMID:33270820
